Regulator: AIP
Type: protein
Organism: Homo sapiens
Identifier: O00170
Protein name: AH receptor-interacting protein

Targets:
- AIP down-regulates the activity of ESR1 by transcriptional regulation. PMID 21984905
- AIP represses the expression of GREB1 by transcriptional regulation (indirect). PMID 21984905
- AIP represses the expression of TFF1 by transcriptional regulation. PMID 21984905